Pimeloyl-CoA biosynthesis in Staphylococcus aureus (strain bovine RF122 / ET3-1)

Class: Metabolic intermediate metabolism

Sub-pathway: pimeloyl-CoA from pimelate
Step 1 of 1: 6-carboxyhexanoate--CoA ligase, gene bioW (SAB2304c), UniProt Q2YVY8, EC 6.2.1.14
  heptanedioate + ATP + CoA = 6-carboxyhexanoyl-CoA + AMP + diphosphate [RHEA:14781]
  Cofactors: Mg(2+)
  Evidence for the pathway: by sequence model
